Zfas1
GO-CAM causal activity model. Organism: Mus musculus.

Activities:
1. activity of Zfas1 [mutant phenotype: PMID 21460236]
   is causally upstream of or within negative regulation of mammary gland epithelial cell proliferation [mutant phenotype: PMID 21460236]; mammary gland epithelial cell differentiation [mutant phenotype: PMID 21460236]

Gene products: Zfas1